Organism: Homo sapiens
Source: DisGeNet, disease

Members (11):
1. AGT, APOE, CCL2, CD163, FASLG, GSTP1, HMOX1, MRAS, PLAU, PODXL, TP53

Category: External Carotid Artery Diseases